BTK: pathway-derived functional interactions
Reactome functional interaction network. Organism: Homo sapiens.

- BTK acts on [activation, catalysis, inhibition, same complex, shared input] LYN, SYK.
- BTK acts on [activation, catalysis, inhibition] IGHE.
- BTK acts on [activation, inhibition] FCER1A, FCER1G, MS4A2.
- BTK acts on [activation, same reaction] MAPK8.
- BTK acts on [activation] CHUK, FOS, HRAS, IKBKB, IKBKG, JUN, SNAP23.
- BTK acts on [catalysis] RAC1.
- BTK acts on and is acted on by [catalysis, same complex, same reaction, shared input] GRB2, LCP2, PLCG1, VAV1.
- BTK acts on and is acted on by [catalysis, same complex, shared input] BLNK, CD79A, CD79B, GRAP2, IGHD, IGHM, IGHV, IGHV1-2, IGHV1-46, IGHV1-69, IGHV2-5, IGHV2-70, IGHV3-11, IGHV3-13, IGHV3-23, IGHV3-30, IGHV3-33, IGHV3-48, IGHV3-53, IGHV3-7, IGHV3-9, IGHV4-34, IGHV4-39, IGHV4-59, IGHV7-81, IGKC, IGKV1-12, IGKV1-16, IGKV1-17, IGKV1-33, IGKV1-39, IGKV1-5, IGKV1D-12, IGKV1D-16, IGKV2-29, IGKV2-30, IGKV2D-28, IGKV2D-30, IGKV2D-40, IGKV3-11, IGKV3-15, IGKV3-20, IGKV3D-20, IGKV4-1, IGKV5-2, IGLC1, IGLC2, IGLC3, IGLC6, IGLC7, IGLV, IGLV1-40, IGLV1-44, IGLV1-47, IGLV1-51, IGLV2-11, IGLV2-14, IGLV2-23, IGLV2-8, IGLV3-1, IGLV3-19, IGLV3-21, IGLV3-25, IGLV3-27, IGLV6-57, IGLV7-43, LAT, NCK1, PLCG2, SH3KBP1, SHC1, SOS1, VAV2, VAV3.
- BTK acts on and is acted on by [catalysis, shared input] ITK, TEC.
- BTK acts on and is inhibited (-) by [activation, inhibition] INPP5D.
- BTK is acted on by [activation] EPO, EPOR, JAK2, PIK3CA, PIK3R1.
- BTK is acted on by [catalysis, same complex, shared input] FYN, LCK.
- BTK is acted on by [catalysis] B2M, HLA-E, KLRC2, KLRD1, KLRK1, TREM2, TYROBP, V1-11, V1-13, V1-16, V1-20, V1-3, V1-5, V1-7, V1-9, V2-11, V2-15, V2-17, V2-19, V2-8, V3-2, V3-3, V3-4, V4-1, V4-2, V4-6, V5-1, V5-4, V5-6.
- BTK is acted on by [expression control] SP1, SP3, SPI1.
- BTK is functionally linked, without direction, to [same complex, shared input] BLK, CD14, CD36, CD72, FAS, FASLG, FGA, FGB, FGG, FGR, GNA11, GNA12, GNA14, GNA15, GNAQ, GNB1, GNG2, HCK, HMGB1, IRAK1, IRAK2, IRAK4, LY96, MYD88, S100A1, S100A8, S100A9, SOS2, SRC, TIRAP, TLR1, TLR2, TLR4, TLR6, TRAF6, YES1, ZAP70.
- BTK is functionally linked, without direction, to [same reaction] LAT2, MAP2K4.
- BTK is functionally linked, without direction, to [shared input] FADD, PTPN6.
- BTK is inhibited by (-) [inhibition] IBTK, IRAK3, SH3BP5, SIGIRR, SOCS1.